Causal activity model. Organism: Homo sapiens.

1. receptor ligand activity, enabled by ANG [direct assay: PMID 29100074]
   input: PLXNB2 [PMID 29100074]
   occurs in: extracellular region [PMID 29748193]
   part of: signal transduction [PMID 29100074]
   directly positively regulates (+) step 2 (PLXNB2 signaling receptor activity) [direct assay: PMID 29100074]

2. signaling receptor activity, enabled by PLXNB2 [direct assay: PMID 29100074]
   occurs in: plasma membrane [PMID 12533544]
   part of: receptor-mediated endocytosis [PMID 29100074]
   is causally upstream of, positive effect (+) step 3 (cytosolic large ribosomal subunit ribonuclease inhibitor activity) [direct assay: PMID 29100074]

3. ribonuclease inhibitor activity, enabled by cytosolic large ribosomal subunit [direct assay: PMID 38718836]
   input: ANG [PMID 38718836]
   occurs in: cytosol [PMID 38718836]
   part of: cellular response to stress [PMID 38718836]
   directly positively regulates (+) step 4 (ANG tRNA-specific ribonuclease activity) [direct assay: PMID 38718836]

4. tRNA-specific ribonuclease activity, enabled by ANG [direct assay: PMID 38718836]
   occurs in: cytoplasm [PMID 23843625]
   part of: negative regulation of translation in response to stress [PMID 38718836]
   directly negatively regulates (-) step 5 (cytosolic large ribosomal subunit structural constituent of ribosome) [direct assay: PMID 38718836]

5. structural constituent of ribosome, enabled by cytosolic large ribosomal subunit [direct assay: PMID 38718836]
   occurs in: cytosol [PMID 38718836]
   part of: cytoplasmic translation [PMID 38718836]

Gene products: ANG, PLXNB2

Model: ANG tRNA ribonuclease activity inhibits translation in response to stress (Human).